Pathway: UDP-N-acetyl-alpha-D-glucosamine biosynthesis
Organism: Shewanella sp. (strain MR-4)

Class: Nucleotide-sugar biosynthesis

Sub-pathway: N-acetyl-alpha-D-glucosamine 1-phosphate from alpha-D-glucosamine 6-phosphate (route II)
Step 2 of 2: Bifunctional protein GlmU, gene glmU (Shewmr4_3923), UniProt Q0HD81, EC 2.7.7.23, 2.3.1.157
  alpha-D-glucosamine 1-phosphate + acetyl-CoA = N-acetyl-alpha-D-glucosamine 1-phosphate + CoA + H(+) [RHEA:13725]
  N-acetyl-alpha-D-glucosamine 1-phosphate + UTP + H(+) = UDP-N-acetyl-alpha-D-glucosamine + diphosphate [RHEA:13509]
  Cofactors: Mg(2+)
  Location: Cytoplasm
  Evidence for the pathway: by sequence model

Sub-pathway: UDP-N-acetyl-alpha-D-glucosamine from N-acetyl-alpha-D-glucosamine 1-phosphate
Step 1 of 1: Bifunctional protein GlmU, gene glmU (Shewmr4_3923), UniProt Q0HD81, EC 2.7.7.23, 2.3.1.157
  alpha-D-glucosamine 1-phosphate + acetyl-CoA = N-acetyl-alpha-D-glucosamine 1-phosphate + CoA + H(+) [RHEA:13725]
  N-acetyl-alpha-D-glucosamine 1-phosphate + UTP + H(+) = UDP-N-acetyl-alpha-D-glucosamine + diphosphate [RHEA:13509]
  Cofactors: Mg(2+)
  Location: Cytoplasm
  Evidence for the pathway: by sequence model
